MNXR108948: 5-(3,4-diacetoxybut-1-ynyl)-2,2'-bithiophene acetylhydrolase

Reaction: H(+) (MNXM1) + acetate (MNXM26) + 5-(3-hydroxy-4-acetoxybut-1-ynyl)-2,2'-bithiophene (MNXM4383) = 5-(3,4-diacetoxybut-1-ynyl)-2,2'-bithiophene (MNXM4382) + H2O (WATER)
Mass and charge balanced.
Compounds:
- H(+) (MNXM1; mnx:PROTON), H, charge 1, SMILES [H+]
- acetate (MNXM26; chebi:30089), C2H3O2, charge -1, SMILES CC(=O)[O-]
- 5-(3-hydroxy-4-acetoxybut-1-ynyl)-2,2'-bithiophene (MNXM4383; chebi:17229), C14H12O3S2, charge 0, SMILES CC(=O)OCC(O)C#CC1=CC=C(C2=CC=CS2)S1
- 5-(3,4-diacetoxybut-1-ynyl)-2,2'-bithiophene (MNXM4382; chebi:16013), C16H14O4S2, charge 0, SMILES CC(=O)OCC(C#CC1=CC=C(C2=CC=CS2)S1)OC(C)=O
- H2O (WATER; mnx:WATER), H2O, charge 0, SMILES [H]O[H]
EC numbers: 3.1.1.66 (5-(3,4-diacetoxybut-1-ynyl)-2,2'-bithiophene deacetylase)

The same reaction in each source database:
- KEGG R04525 (5-(3,4-diacetoxybut-1-ynyl)-2,2'-bithiophene acetylhydrolase): 5-(3,4-Diacetoxybut-1-ynyl)-2,2'-bithiophene + H2O <=> 5-(3-Hydroxy-4-acetoxybut-1-ynyl)-2,2'-bithiophene + Acetate
- MetaCyc 3.1.1.66-RXN: H2O + 5-(3,4-diacetoxybut-1-ynyl)-2,2'-bithiophene => H+ + acetate + 5-(3-hydroxy-4-acetoxybut-1-ynyl)-2,2'-bithiophene
- Rhea 16313: 5-(3,4-diacetoxybut-1-ynyl)-2,2'-bithiophene + H2O = 5-(3-hydroxy-4-acetoxybut-1-ynyl)-2,2'-bithiophene + acetate + H(+)
- ModelSEED rxn03119 (5-(3,4-Diacetoxybut-1-ynyl)-2,2'-bithiophene acetylhydrolase; 3,4-diacetoxybutinylbithiophene:4-acetate esterase; 5-(3,4-diacetoxybut-1-ynyl)-2,2'-bithiophene acetylhydrolase; 5-(3,4-diacetoxybut-1-ynyl)-2,2'-bithiophene deacetylase; R04525; diacetoxybutynylbithiophene acetate esterase): H2O + 5-(3,4-Diacetoxybut-1-ynyl)-2,2'-bithiophene = Acetate + H+ + 5-(3-Hydroxy-4-acetoxybut-1-ynyl)-2,2'-bithiophene
